L-kynurenine degradation in Caenorhabditis elegans

Class: Amino-acid degradation

Sub-pathway: L-alanine and anthranilate from L-kynurenine
Step 1 of 1: Kynureninase, gene kynu-1, UniProt Q18026, EC 3.7.1.3
  L-kynurenine + H2O = anthranilate + L-alanine + H(+) [RHEA:16813]
  3-hydroxy-L-kynurenine + H2O = 3-hydroxyanthranilate + L-alanine + H(+) [RHEA:25143]
  Cofactors: pyridoxal 5'-phosphate
  Location: Cytoplasm
  Function: Catalyzes the cleavage of L-kynurenine (L-Kyn) and L-3-hydroxykynurenine (L-3OHKyn) into anthranilic acid (AA) and 3-hydroxyanthranilic acid (3-OHAA), respectively.
  Evidence for the pathway: by sequence model
